Functional significance of differentially expressed miRNAs—miRNA-512-5p, 190a and 200b-3p (Ingenuity pathway analysis)
Association of microRNAs and pathologic response to preoperative chemotherapy in triple negative breast cancer: preliminary report. Agnieszka Kolacinska, et al. Mol Biol Rep. 2014;41(5):2851-2857. PMC4013446, F2

Functional significance of differentially expressed miRNAs—miRNA-512-5p, 190a and 200b-3p (Ingenuity pathway analysis). Diamonds represent enzymes, triangles represent kinases, rectangles represent ion channels, trapezoid markers represent membrane transporters, inverted trapezoids represent miRNAs, circles represent other types of molecules. Arrows represent direction and type of interaction according to Ingenuity pathway analysis standard manual (http://bioinfo.cnio.es/files/training/Functional_Analysis_Course/UBio_FuncAnalysis_Ingenuity.pdf)

Candidate Homo sapiens genes, from OCR of the figure and alias matching: ACVR2A, PAG1, RECK, SLC23A2, MSN, ROCK2, TUBB3, BRAF, RAPGEF2, MAPK7, RAPGEF1, LEMD3, PHF6, RPS6KA2, TAF4
Candidate Mus musculus genes, from OCR of the figure and alias matching: Acvr2a, Pag1, Reck, Slc23a2, Msn, Rock2, Tubb3, Braf, Rapgef2, Mapk7, Rapgef1, Lemd3, Phf6, Rps6ka2, Taf4
